A compound

## Properties
- Formula: C21H28O4
- Exact mass: 344.1988
- Mol weight: 344.4446

This compound is 21-Deoxycortisone.
KEGG compound C14478
Also called: 17alpha-Hydroxypregn-4-ene-3,11,20-trione

## Cross-references
- CAS: 1882-82-2
- PubChem: 17395478
- ChEBI: 34308
- NIKKAJI: J199.703C
